Reaction: H2O + (R)-2-Methyl-3-oxopropanoyl-CoA <-> Coenzyme A + Methylmalonate (SABIO-RK)